One subsystem of iAM_Pb448, a genome-scale metabolic model of Plasmodium berghei: 2 reactions and 2 genes.
The model file names no subsystems; reactions are grouped by the subsystem or pathway that their identifiers have in BiGG, VMH, KEGG or MetaCyc, so a group may be only a fragment of its pathway.

reaction | equation | compartment | EC | gene rule | PMID
Superoxide dismutase | 2 H+ + 2 Superoxide anion → Hydrogen peroxide + O2 | cytosol | 1.15.1.1 | PBANKA_142270 | -
Superoxide dismutase | 2 H+ + 2 Superoxide anion → Hydrogen peroxide + O2 | mitochondria | 1.15.1.1 | PBANKA_112240 | -

Subsystem: ROS Detoxification